DDN
Organism: Homo sapiens
Identifier: O94850
Protein name: Dendrin

Regulation collected from pathway and interaction resources:
Binding partners, no direction known: MAGI1 [LMPID, Lit-BM-17; PMID 16464232]; SH3KBP1 [DOMINO, ELM, IntAct, Lit-BM-17; PMID 16751601]; WWC1 [HPRD, LMPID; PMID 12559952, 18596123]

Intercellular roles and location: intracellular